TIPARP: pathway-derived functional interactions
Reactome functional interaction network. Organism: Homo sapiens.

TIPARP is acted on by [expression control] CTCF, RAD21, SPI1, TAF1.